A biochemical reaction

Equation
UDP-D-galacturonate <=> UDP-L-arabinose + CO2

Compounds
* CO2 (C00011, CO2)
* UDP-D-galacturonate (C00617, C15H22N2O18P2)
* UDP-L-arabinose (C00935, C14H22N2O16P2)

Substrate-product pairs
* UDP-D-galacturonate / UDP-L-arabinose (RC00508)

Pathways
* Amino sugar and nucleotide sugar metabolism (map00520)
* Metabolic pathways (map01100)

Name of this reaction: UDP-D-galacturonate carboxy-lyase
KEGG reaction R02636

Enzymes
* UDP-galacturonate decarboxylase (EC 4.1.1.67)

Cross-references
* RHEA: 19728
